methylthioadenosine methylthioribohydrolase
KEGG reaction R01401

## Equation
5'-Methylthioadenosine + H2O <=> Adenine + 5-Methylthio-D-ribose

## Compounds
H2O (C00001, H2O)
Adenine (C00147, C5H5N5)
5'-Methylthioadenosine (C00170, C11H15N5O3S)
5-Methylthio-D-ribose (C03089, C6H12O4S)

## Substrate-product pairs
Adenine / 5'-Methylthioadenosine (RC00063)
5'-Methylthioadenosine / 5-Methylthio-D-ribose (RC00318)

## Pathways
Cysteine and methionine metabolism (map00270)
Metabolic pathways (map01100)

## Modules
Methionine salvage pathway (M00034)

## Enzymes
methylthioadenosine nucleosidase (EC 3.2.2.16)
adenosylhomocysteine nucleosidase (EC 3.2.2.9)

## Orthologs
adenosylhomocysteine nucleosidase (mtnN, mtn, K01243): E. coli mtn
5'-methylthioadenosine nucleosidase (MTN, K01244): Arabidopsis AT4G34840, MTN1
adenosylhomocysteine/aminodeoxyfutalosine nucleosidase (K18284)

## Cross-references
RHEA: 13620
